Candidate Homo sapiens genes, from OCR of the figure and alias matching: TYRP1

Caption: Pathway steps to festuclavine in N. fumigata. Genes controlling relevant steps are indicated. DMAPP, dimethylallylpyrosphosphate; DMAT, dimethylallyltryptophan.
Paper: Ergot Alkaloid Synthesis Capacity of Penicillium camemberti. Samantha J. Fabian, et al. Appl Environ Microbiol. 2018 Oct 1;84(19):e01583-18. PMC6146994, F1
Pathway figure: Pathway steps to festuclavine in N
